Roles of IL-21 and IRF4 in immune and metabolic regulation
IL-21 and IRF4: A Complex Partnership in Immune and Metabolic Regulation. Nelson H. Knudsen, et al. Diabetes. 2014 Jun;63(6):1838-1840. PMC4030106, Figure 1

Roles of IL-21 and IRF4 in immune and metabolic regulation. The biological effect of IL-21 is mediated by the IL-21R/γ chain (γc)-STAT3 signaling pathway, which induces the expression of IRF4 in T cells. IRF4 is a multifunctional transcription factor. It is required for IL-21–mediated Th17 cell differentiation. In addition, IRF4 skews macrophages toward the M2 phenotype and promotes lipolysis in adipocytes during fasting. Il-21 deficiency in mice leads to a mixed Irf4 phenotype: a loss of function in T cells (increased Tregs) and gain of function in adipocytes and macrophages (increased lipolysis and M2 activation, respectively). A potential mechanism for the metabolic effect in adipocytes is that Il-21 interferes with the fasting signal that activates the FoxO1-Irf4 axis. A similar link to FoxO1 in the liver could be responsible for the enhanced gluconeogenesis in the liver of Il-21 KO mice. P, phosphorylation.

Possible Homo sapiens genes, matched automatically to the figure's text: IL21R, STAT3, IRF4, FOXO1, FOXP3
